CASR-mediated signaling via G-alpha-q (phospholipase c-activating, IP3, DAG) following activation by extracellular calcium (Human).
Organism: Homo sapiens
Type: Gene Ontology causal activity model
Gene products: CASR, GNAQ, PLCB3

Steps, upstream to downstream:
1. G protein-coupled receptor activity, enabled by CASR [PMID 38632411]
   input: GNAQ [PMID 38632411]
   occurs in: plasma membrane (part of parathyroid gland) [PMID 26386835]
   part of: intracellular calcium ion homeostasis (part of phospholipase C-activating G protein-coupled receptor signaling pathway) [PMID 38632411]
   small-molecule activator (+): calcium(2+) (located in extracellular region)
   directly positively regulates (+) step 2 (GNAQ G protein activity) [PMID 37963465]
2. G protein activity, enabled by GNAQ [PMID 37991948]
   occurs in: plasma membrane (part of parathyroid gland) [PMID 19001095]
   part of: phospholipase C-activating G protein-coupled receptor signaling pathway [PMID 37991948]
   directly positively regulates (+) step 3 (PLCB3 phosphatidylinositol-4,5-bisphosphate phospholipase C activity) [PMID 37991948]
3. phosphatidylinositol-4,5-bisphosphate phospholipase C activity, enabled by PLCB3 [PMID 9188725]
   1-phosphatidyl-1D-myo-inositol 4,5-bisphosphate(5-) + water => 1D-myo-inositol 1,4,5-trisphosphate(6-) + 1,2-diacyl-sn-glycerol [PMID 9188725]
   occurs in: cytoplasm (part of parathyroid gland) [PMID 29122926]
   part of: phospholipase C-activating G protein-coupled receptor signaling pathway [PMID 20966218]
Other statements:
- extracellular region